Tspear
GO-CAM causal activity model. Organism: Mus musculus.
reduced hair bulb diameter caused by TSPEAR down-regulation in mouse hair follicles

Activities in causal order:
1. activity of Tspear [PMID 27736875]
   is causally upstream of or within step 2 (Notch signaling pathway) [PMID 27736875]
2. Notch signaling pathway
   occurs in: hair follicle [PMID 27736875]
3. activity of Tspear [PMID 27736875]
   is causally upstream of or within hair cycle process [PMID 27736875]

Gene products: Tspear